EC 2.7.1.8, glucosamine kinase (SABIO-RK enzyme)
Other names: ATP:D-glucosamine phosphotransferase; glucosamine kinase (phosphorylating); ATP:2-amino-2-deoxy-D-glucose-6-phosphotransferase; aminodeoxyglucose kinase
Class: Transferases > Transferring phosphorous-containing groups > Phosphotransferases with an alcohol group as acceptor

Reactions measured:
- ATP + D-Glucosamine <-> ADP + D-Glucosamine 6-phosphate